Reaction catalysed:
- [5-(aminomethyl)-3-furyl]methyl phosphate + ATP = [5-(aminomethyl)furan-3-yl]methyl diphosphate + ADP
Rhea reactions: [5-(aminomethyl)-3-furyl]methyl phosphate + ATP = [5-(aminomethyl)furan-3-yl]methyl diphosphate + ADP (RHEA:47836)
Cofactors recorded on its proteins: Mg(2+) (1)
Pathways recorded on its proteins:
- Cofactor biosynthesis; methanofuran biosynthesis (1)

Swiss-Prot proteins (1 in 1 organisms):
- Methanocaldococcus jannaschii (strain ATCC 43067 / DSM 2661 / JAL-1 / JCM 10045 / NBRC 100440) (Methanococcus jannaschii): mfnE (Q57900)

This is EC 2.7.4.31, [5-(aminomethyl)furan-3-yl]methyl phosphate kinase.
Class: Transferases (EC 2.-.-.-) > Transferring phosphorus-containing groups (EC 2.7.-.-) > Phosphotransferases with a phosphate group as acceptor (EC 2.7.4.-)
Comments:
- The enzyme, isolated from the archaeon Methanocaldococcus jannaschii, participates in the biosynthesis of the methanofuran cofactor.
